Polysialic acid acetylated at O-7
KEGG compound C04505

[Properties]
- Formula: (C12H16NO9R)n

[Reactions]
- Acetyl-CoA + alpha-2,8-Linked polymer of sialic acid <=> CoA + Polysialic acid acetylated at O-7 (R04484, EC 2.3.1.136)

[Comment]
- Generic compound in reaction hierarchy

[Cross-references]
- PubChem: 7119
- ChEBI: 8323
